Protein: KIR2DL1 (killer cell immunoglobulin like receptor, two Ig domains and long cytoplasmic tail 1)
Organism: Homo sapiens
Source: PhosphoSitePlus regulatory sites
Protein type: Membrane protein, integral; Receptor, misc.
UniProt: P43626

Modified sites with a known effect (2):
- Y302 phosphorylation: QDPQEVTyTQLNHCV | function: molecular association, regulation | process: signaling pathway regulation | protein binding: supervillin (induced) | note: supervillin is required for KIR2DL1-mediated inhibition of Vav1 and Erk phosphorylation | PMID 21070852
- Y332 phosphorylation: PPTDIIVyTELPNAE | function: molecular association, regulation | process: signaling pathway regulation | protein binding: supervillin (induced) | note: supervillin is required for KIR2DL1-mediated inhibition of Vav1 and Erk phosphorylation | PMID 21070852
